Organism: Yersinia pseudotuberculosis serotype O:1b (strain IP 31758)

Member: Acyl carrier protein, gene acpP (YpsIP31758_1579), UniProt A7FH28
  Location: Cytoplasm
  Function: Carrier of the growing fatty acid chain in fatty acid biosynthesis.
  Evidence for the pathway: by sequence model
Member: 3-hydroxydecanoyl-[acyl-carrier-protein] dehydratase, gene fabA (YpsIP31758_2546), UniProt A7FJT3, EC 4.2.1.59, 5.3.3.14
  a (3R)-hydroxyacyl-[ACP] = a (2E)-enoyl-[ACP] + H2O [RHEA:13097]
  (3R)-hydroxydecanoyl-[ACP] = (2E)-decenoyl-[ACP] + H2O [RHEA:41860]
  (2E)-decenoyl-[ACP] = (3Z)-decenoyl-[ACP] [RHEA:23568]
  Location: Cytoplasm
  Function: Necessary for the introduction of cis unsaturation into fatty acids. Catalyzes the dehydration of (3R)-3-hydroxydecanoyl-ACP to E-(2)-decenoyl-ACP and then its isomerization to Z-(3)-decenoyl-ACP. Can catalyze the dehydratase reaction for beta-hydroxyacyl-ACPs with saturated chain lengths up to 16:0, being most active on intermediate chain length.
  Evidence for the pathway: by sequence model
Member: Beta-ketoacyl-[acyl-carrier-protein] synthase III, gene fabH (YpsIP31758_1576), UniProt A7FH25, EC 2.3.1.180
  malonyl-[ACP] + acetyl-CoA + H(+) = 3-oxobutanoyl-[ACP] + CO2 + CoA [RHEA:12080]
  Location: Cytoplasm
  Function: Catalyzes the condensation reaction of fatty acid synthesis by the addition to an acyl acceptor of two carbons from malonyl-ACP. Catalyzes the first condensation reaction which initiates fatty acid synthesis and may therefore play a role in governing the total rate of fatty acid production. Possesses both acetoacetyl-ACP synthase and acetyl transacylase activities. Its substrate specificity determines the biosynthesis of branched-chain and/or straight-chain of fatty acids.
  Evidence for the pathway: by sequence model
Member: Enoyl-[acyl-carrier-protein] reductase [NADH], gene fabV (YpsIP31758_4159), UniProt A7FPC3, EC 1.3.1.9
  a 2,3-saturated acyl-[ACP] + NAD(+) = a (2E)-enoyl-[ACP] + NADH + H(+) [RHEA:10240]
  Evidence for the pathway: by sequence model

Pathway: fatty acid biosynthesis (lipid metabolism) in Yersinia pseudotuberculosis serotype O:1b (strain IP 31758).
